CNTF (ciliary neurotrophic factor)
Signalling relations curated in SPIKE. Organism: Homo sapiens.

- Member of: Class-I helical cytokines (family)
- Interacts with: VHL (Y2H) [PMID 17145710, 17353931]; STK16 (Y2H) [PMID 17145710, 17353931]; EXT1 (Y2H) [PMID 17145710, 17353931]; EXT2 (Y2H) [PMID 17145710, 17353931]; LIFR [PMID 16051226]; EIF3E (Y2H) [PMID 17145710, 17353931]; IL6ST [PMID 16051226]; ICA1 (Y2H) [PMID 17145710, 17353931]